Organism: Homo sapiens

Steps in order:

Step 1. SLC5A1 cotransports Glc,Gal with Na+ from extracellular region to cytosol
The transport of extracellular glucose (Glc) and galactose (Gal) into the cytosol, coupled to the uptake of two sodium ions for each hexose transported, is mediated by sodium/glucose cotransporter 1 (SLC5A1, also known as SGLT1), localized on the luminal surfaces of enterocytes (Wright et al. 2004). The specificity of SLC5A1 has been worked out by studying sugar transport in plasma membrane vesicles containing recombinant human SLC5A1 protein (Quick et al. 2003). Consistent with these in vitro results, children lacking functional SLC5A1 protein fail to absorb dietary glucose and galactose (Martin et al. 1996). The transport activity of SLC5A1 was decreased upon co-expression of regulatory solute carrier protein family 1 member 1 (RSC1A1, aka RS1). RSC1A1 exhibits glucose-dependent, short-term inhibition of SLC5A1 by inhibiting the release of vesicles from the trans-Golgi network (Veyhl et al. 2006).
Inputs: 2 Na+ [extracellular region] + Gal, Glc [extracellular region]
Outputs: Gal, Glc [cytosol] + 2 Na+ [cytosol]
Catalysed by: SLC5A1 [plasma membrane], D-glucose:sodium symporter activity
Inhibited by: RSC1A1 [plasma membrane]
Where:
  Gal, Glc = any of D-galactose, Glc
  D-galactose = aldehydo-D-galactose
  Glc = D-glucopyranose
Evidence (PubMed): 12885248, 15546855, 16788146, 8563765
Follows, from another pathway: Digestion of 1-6 linkages of limit dextrins to yield maltose, maltotriose, longer maltosides, and glucose; maltotriose + H2O => maltose + D-glucose (maltase-glucoamylase); maltotriose + H2O => maltose + D-glucose (sucrase-isomaltase); maltose + H2O => 2 D-glucose (maltase-glucoamylase); maltose + H2O => 2 D-glucose (sucrase-isomaltase); lactose + H2O => D-glucose + D-galactose; sucrose + H2O => glucose + fructose; trehalose + H2O => 2 D-glucose
Leads to: step 3

Step 2. Transport (influx) of fructose by GLUT5
The reversible transport of extracellular fructose into the cytosol is mediated by SLC2A5, also known as GLUT5. In the small intestine, SLC2A5 is localized on the lumenal surfaces of enterocytes (Davidson et al. 1992) and mediates the uptake of dietary fructose, which can be released into the circulation in a separate transport step mediated by basolaterally localized SLC2A2 (GLUT2). The specificity of SLC2A5 has been worked out by studying sugar transport in Xenopus oocytes expressing recombinant human SLC2A5 protein (Burant et al. 1992).
Inputs: Fru [extracellular region]
Outputs: Fru [cytosol]
Catalysed by: SLC2A5 [plasma membrane], fructose transmembrane transporter activity
Where:
  Fru = D-fructose
Evidence (PubMed): 1634504, 1550217
Follows, from another pathway: sucrose + H2O => glucose + fructose
Leads to: step 3

Step 3. SLC2A2 tetramer transports Fru, Gal, Glc from cytosol to extracellular region
The reversible facilitated diffusion of fructose, galactose, and glucose from the cytosol to the extracellular space is mediated by tetrameric SLC2A2 (also known as GLUT2) transporter in the plasma membrane. In the epithelial cells of the small intestine, the basolateral localization of SLC2A2 (Thorens et al. 1990) enables hexose sugars derived from the diet and taken up by the action of the SLC5A1 (SGLT1) and SLC2A5 (GLUT5) transporters to be released into the circulation. The specificity of the SLC2A2 transporter has been established directly through biochemical assays of purified recombinant proteins (Colville et al. 1993; Wu et al. 1998) and indirectly through studies of patients deficient in SLC2A2 transporter protein (Santer et al. 1997).
Inputs: Fru, Gal, Glc [cytosol]
Outputs: Fru, Gal, Glc [extracellular region]
Catalysed by: GLUT2 tetramer [plasma membrane], hexose transmembrane transporter activity
Where:
  Fru, Gal, Glc = any of Fru, D-galactose, Glc
  GLUT2 tetramer = complex of 4 SLC2A2
Evidence (PubMed): 9354798, 1701966, 9751501, 8457197

Participating genes (4): RSC1A1, SLC2A2, SLC2A5, SLC5A1

Name of the pathway: Intestinal hexose absorption
Reactome R-HSA-8981373; GO: intestinal hexose absorption (GO:0106001)

Parent pathway: Intestinal absorption

Hexoses, notably fructose, glucose, and galactose generated in the lumen of the small intestine by breakdown of dietary carbohydrate, are taken up by enterocytes lining the microvilli of the small intestine and released from them into the blood. Uptake into enterocytes is mediated by two transporters localized on the luminal surfaces of the cells. SLC5A1, also known as SGLT1, mediates the co-transport of sodium ions and glucose and galactose, and SLC2A5, also known as GLUT5, mediates fructose uptake (Wright 1998). Tetrameric SLC2A2, also known as GLUT2, localized on the basolateral surfaces of enterocytes, mediates the release of these hexoses into the blood (Kellett & Brot-Laroche 2005; Wright et al. 2004).
Evidence (PubMed): 15546855, 16186415, 9815014